Transport, Outer Membrane Porin in Escherichia coli BL21(DE3) (part 2 of 2)
Subsystem of iB21_1397, a genome-scale metabolic model of Escherichia coli BL21(DE3). It holds 271 reactions and 7 genes.

- D-Galactose [extracellular space] ⇌ D-Galactose [periplasm]. D-galactose transport via diffusion (extracellular to periplasm), encoded by phoE or ompF or ompN or ompC.
- D-Glucosamine 6-phosphate [extracellular space] ⇌ D-Glucosamine 6-phosphate [periplasm]. D-glucosamine 6-phosphate transport via diffusion (extracellular to periplasm), encoded by phoE or ompF or ompN or ompC.
- D-Glucosamine [extracellular space] ⇌ D-Glucosamine [periplasm]. D-glucosamine transport via diffusion (extracellular to periplasm), encoded by phoE or ompF or ompN or ompC.
- Gamma-butyrobetaine [extracellular space] ⇌ Gamma-butyrobetaine [periplasm]. Gamma-butyrobetaine transport via diffusion (extracellular to periplasm), encoded by phoE or ompF or ompN or ompC.
- 2-Oxoglutarate [extracellular space] ⇌ 2-Oxoglutarate [periplasm]. Alpha-ketoglutarate transport via diffusion (extracellular to periplasm), encoded by phoE or ompF or ompN or ompC.
- GDP [extracellular space] ⇌ GDP [periplasm]. GDP transport via diffusion (extracellular to periplasm), encoded by ompN or ompC or ompF or phoE.
- L-Glutamate [extracellular space] ⇌ L-Glutamate [periplasm]. L-glutamate transport via diffusion (extracellular to periplasm), encoded by phoE or ompF or ompN or ompC.
- D-Glyceraldehyde [extracellular space] ⇌ D-Glyceraldehyde [periplasm]. Glyceraldehyde transport via diffusion (extracellular to periplasm), encoded by phoE or ompF or ompN or ompC.
- Glycine betaine [extracellular space] ⇌ Glycine betaine [periplasm]. Glycine betaine transport via diffusion (extracellular to periplasm), encoded by phoE or ompF or ompN or ompC.
- Glycerol 2-phosphate [extracellular space] ⇌ Glycerol 2-phosphate [periplasm]. Glycerol-2-phosphate transport via diffusion (extracellular to periplasm), encoded by ompC or phoE or ompF or ompN.
- Glycerol 3-phosphate [extracellular space] ⇌ Glycerol 3-phosphate [periplasm]. Glycerol-3-phosphate transport via diffusion (extracellular to periplasm), encoded by phoE or ompF or ompN or ompC.
- D-Gluconate [extracellular space] ⇌ D-Gluconate [periplasm]. D-gluconate transport via diffusion (extracellular to periplasm), encoded by phoE or ompF or ompN or ompC.
- (R)-Glycerate [extracellular space] ⇌ (R)-Glycerate [periplasm]. D-glycerate transport via diffusion (extracellular to periplasm), encoded by phoE or ompF or ompN or ompC.
- L-Homoserine [extracellular space] ⇌ L-Homoserine [periplasm]. L-homoserine transport via diffusion (extracellular to periplasm), encoded by phoE or ompF or ompN or ompC.
- Indole [extracellular space] ⇌ Indole [periplasm]. Indole transport via diffusion (extracellular to periplasm), encoded by phoE or ompF or ompN or ompC.
- 3-(3-hydroxy-phenyl)propionate [extracellular space] ⇌ 3-(3-hydroxy-phenyl)propionate [periplasm]. 3-(3-hydroxyphenyl)propionate transport via diffusion (extracellular to periplasm), encoded by ompF or ompN or ompC or phoE.
- Myo-Inositol [extracellular space] ⇌ Myo-Inositol [periplasm]. Inositol transport via diffusion (extracellular to periplasm), encoded by phoE or ompF or ompN or ompC.
- Glycolate [extracellular space] ⇌ Glycolate [periplasm]. Glycolate transport via diffusion (extracellular to periplasm), encoded by phoE or ompF or ompN or ompC.
- Hexanoate (n-C6:0) [extracellular space] ⇌ Hexanoate (n-C6:0) [periplasm]. Hexanoate transport via diffusion (extracellular to periplasm), encoded by ompC or phoE or ompF or ompN.
- Isethionic acid [extracellular space] ⇌ Isethionic acid [periplasm]. Isethionate transport via diffusion (extracellular to periplasm), encoded by phoE or ompF or ompN or ompC.
- Hypoxanthine [extracellular space] ⇌ Hypoxanthine [periplasm]. Hypoxanthine transport via diffusion (extracellular to periplasm), encoded by phoE or ompF or ompN or ompC.
- H+ [extracellular space] ⇌ H+ [periplasm]. Proton transport via diffusion (extracellular to periplasm), encoded by ompF or ompN or ompC or phoE.
- Potassium [extracellular space] ⇌ Potassium [periplasm]. Potassium transport via diffusion (extracellular to periplasm), encoded by phoE or ompF or ompN or ompC.
- Glycerol [extracellular space] ⇌ Glycerol [periplasm]. Glycerol transport via diffusion (extracellular to periplasm), encoded by phoE or ompF or ompN or ompC.
- L-Lactate [extracellular space] ⇌ L-Lactate [periplasm]. L-lactate transport via diffusion (extracellular to periplasm), encoded by ompF or ompN or ompC or phoE.
- L-Idonate [extracellular space] ⇌ L-Idonate [periplasm]. L-idonate transport via diffusion (extracellular to periplasm), encoded by phoE or ompF or ompN or ompC.
- L-alanine-D-glutamate [extracellular space] ⇌ L-alanine-D-glutamate [periplasm]. L-alanyl-D-glutamate transport via diffusion (extracellular to periplasm), encoded by ompC or ompN or phoE or ompF.
- L-alanine-L-glutamate [extracellular space] ⇌ L-alanine-L-glutamate [periplasm]. L-alanyl-L-glutamate transport via diffusion (extracellular to periplasm), encoded by ompC or ompN or phoE or ompF.
- L-Isoleucine [extracellular space] ⇌ L-Isoleucine [periplasm]. L-isoleucine transport via diffusion (extracellular to periplasm), encoded by phoE or ompF or ompN or ompC.
- Lactose [extracellular space] ⇌ Lactose [periplasm]. Lactose transport via diffusion (extracellular to periplasm), encoded by phoE or ompF or ompN or ompC.
- IMP [extracellular space] ⇌ IMP [periplasm]. IMP transport via diffusion (extracellular to periplasm), encoded by phoE or ompF or ompN or ompC.
- L-Leucine [extracellular space] ⇌ L-Leucine [periplasm]. L-leucine transport via diffusion (extracellular to periplasm), encoded by phoE or ompF or ompN or ompC.
- Lipoate [extracellular space] ⇌ Lipoate [periplasm]. Lipoate transport via diffusion (extracellular to periplasm), encoded by ompN or ompC or ompF or phoE.
- Glycine [extracellular space] ⇌ Glycine [periplasm]. Glycine transport via diffusion (extracellular to periplasm), encoded by phoE or ompF or ompN or ompC.
- L-Lysine [extracellular space] ⇌ L-Lysine [periplasm]. L-lysine transport via diffusion (extracellular to periplasm), encoded by phoE or ompF or ompN or ompC.
- L-Lyxose [extracellular space] ⇌ L-Lyxose [periplasm]. L-Lyxose transport via diffusion (extracellular to periplasm), encoded by phoE or ompF or ompN or ompC.
- D-Malate [extracellular space] ⇌ D-Malate [periplasm]. D-Malate transport via diffusion (extracellular to periplasm), encoded by ompC or ompN or phoE or ompF.
- L-Malate [extracellular space] ⇌ L-Malate [periplasm]. Malate transport via diffusion (extracellular to periplasm), encoded by phoE or ompF or ompN or ompC.
- D-Mannose 6-phosphate [extracellular space] ⇌ D-Mannose 6-phosphate [periplasm]. Mannose 6-phosphate transport via diffusion (extracellular to periplasm), encoded by phoE or ompF or ompN or ompC.
- 2(alpha-D-Mannosyl)-D-glycerate [extracellular space] ⇌ 2(alpha-D-Mannosyl)-D-glycerate [periplasm]. 2-O-alpha-mannosyl-D-glycerate transport via diffusion (extracellular to periplasm), encoded by phoE or ompF or ompN or ompC.
- D-Mannose [extracellular space] ⇌ D-Mannose [periplasm]. D-mannose transport via diffusion (extracellular to periplasm), encoded by phoE or ompF or ompN or ompC.
- GMP [extracellular space] ⇌ GMP [periplasm]. GMP transport via diffusion (extracellular to periplasm), encoded by ompN or ompC or phoE or ompF.
- Methanesulfonate [extracellular space] ⇌ Methanesulfonate [periplasm]. Methanesulfonate transport via diffusion (extracellular to periplasm), encoded by phoE or ompF or ompN or ompC.
- Melibiose [extracellular space] ⇌ Melibiose [periplasm]. Melibiose transport via diffusion (extracellular to periplasm), encoded by phoE or ompF or ompN or ompC.
- Methanol [extracellular space] ⇌ Methanol [periplasm]. Methanol transport via diffusion (extracellular to periplasm), encoded by ompN or ompF or ompC or phoE.
- Nitrous oxide [extracellular space] ⇌ Nitrous oxide [periplasm]. Nitrious oxide transport via diffusion (extracellular to periplasm), encoded by phoE or ompF or ompN or ompC.
- Nicotinate [extracellular space] ⇌ Nicotinate [periplasm]. Nicotinic acid transport via diffusion (extracellular to periplasm), encoded by phoE or ompF or ompN or ompC.
- D-Methionine [extracellular space] ⇌ D-Methionine [periplasm]. D-methionine transport via diffusion (extracellular to periplasm), encoded by phoE or ompF or ompN or ompC.
- L-Methionine Sulfoxide [extracellular space] ⇌ L-Methionine Sulfoxide [periplasm]. L-methionine S-oxide diffusion (extracellular), encoded by phoE or ompF or ompN or ompC.
- L-methionine-R-sulfoxide [extracellular space] ⇌ L-methionine-R-sulfoxide [periplasm]. L-methionine R-oxide diffusion (extracellular), encoded by phoE or ompF or ompN or ompC.
- L-Methionine [extracellular space] ⇌ L-Methionine [periplasm]. L-methionine transport via diffusion (extracellular to periplasm), encoded by phoE or ompF or ompN or ompC.
- Magnesium [extracellular space] ⇌ Magnesium [periplasm]. Magnesium (Mg+2) transport via diffusion (extracellular to periplasm), encoded by phoE or ompF or ompN or ompC.
- Minocycline [extracellular space] ⇌ Minocycline [periplasm]. Minocycline transport via diffusion (extracellular to periplasm), encoded by ompN or ompC or ompF or phoE.
- Sodium [extracellular space] ⇌ Sodium [periplasm]. Sodium transport via diffusion (extracellular to periplasm), encoded by phoE or ompF or ompN or ompC.
- Ammonium [extracellular space] ⇌ Ammonium [periplasm]. Ammonia transport via diffusion (extracellular to periplasm), encoded by phoE or ompF or ompN or ompC.
- Nickel [extracellular space] ⇌ Nickel [periplasm]. Nickel transport via diffusion (extracellular to periplasm), encoded by phoE or ompF or ompN or ompC.
- NMN [extracellular space] ⇌ NMN [periplasm]. NMN transport via diffusion (extracellular to periplasm), encoded by phoE or ompF or ompN or ompC.
- Nitrite [extracellular space] ⇌ Nitrite [periplasm]. Nitrite transport via diffusion (extracellular to periplasm), encoded by phoE or ompF or ompN or ompC.
- Nitrate [extracellular space] ⇌ Nitrate [periplasm]. Nitrate transport via diffusion (extracellular to periplasm), encoded by ompN or phoE or ompF or ompC.
- Nitric oxide [extracellular space] ⇌ Nitric oxide [periplasm]. Nitric oxide transport via diffusion (extracellular to periplasm), encoded by phoE or ompF or ompN or ompC.
- Superoxide anion [extracellular space] ⇌ Superoxide anion [periplasm]. Superoxide anion transport via diffusion (extracellular to periplasm), encoded by ompN or ompC or phoE or ompF.
- O2 [extracellular space] ⇌ O2 [periplasm]. Oxygen transport via diffusion (extracellular to periplasm), encoded by phoE or ompF or ompN or ompC.
- Octanoate (n-C8:0) [extracellular space] ⇌ Octanoate (n-C8:0) [periplasm]. Octanoate transport via diffusion (extracellular to periplasm), encoded by phoE or ompF or ompN or ompC.
- Guanosine [extracellular space] ⇌ Guanosine [periplasm]. Guanosine transport via diffusion (extracellular to periplasm), encoded by phoE or ompF or ompN or ompC.
- Ornithine [extracellular space] ⇌ Ornithine [periplasm]. Ornithine transport via diffusion (extracellular to periplasm), encoded by phoE or ompF or ompN or ompC.
- Orotate [extracellular space] ⇌ Orotate [periplasm]. Orotate transport via diffusion (extracellular to periplasm), encoded by ompC or ompN or ompF or phoE.
- Oxidized glutathione [extracellular space] ⇌ Oxidized glutathione [periplasm]. Glutathione (ox) transport via diffusion (extracellular to periplasm), encoded by phoE or ompF or ompN or ompC.
- Phenylacetaldehyde [extracellular space] ⇌ Phenylacetaldehyde [periplasm]. Phenethylacetaldehyde transport via diffusion (extracellular to periplasm), encoded by phoE or ompF or ompN or ompC.
- Phenethylamine [extracellular space] ⇌ Phenethylamine [periplasm]. Phenethylamine transport via diffusion (extracellular to periplasm), encoded by phoE or ompF or ompN or ompC.
- Reduced glutathione [extracellular space] ⇌ Reduced glutathione [periplasm]. Glutathione transport via diffusion (extracellular to periplasm), encoded by phoE or ompF or ompN or ompC.
- L-Phenylalanine [extracellular space] ⇌ L-Phenylalanine [periplasm]. L-phenylalanine transport via diffusion (extracellular to periplasm), encoded by phoE or ompF or ompN or ompC.
- Phosphate [extracellular space] ⇌ Phosphate [periplasm]. Phosphate transport via diffusion (extracellular to periplasm), encoded by phoE or ompF or ompN or ompC.
- Phenylpropanoate [extracellular space] ⇌ Phenylpropanoate [periplasm]. 3-phenylpropionate transport via diffusion (extracellular to periplasm), encoded by phoE or ompF or ompN or ompC.
- Phosphonate [extracellular space] ⇌ Phosphonate [periplasm]. Phosphonate transport via diffusion (extracellular to periplasm), encoded by phoE or ompF or ompN or ompC.
- GTP [extracellular space] ⇌ GTP [periplasm]. GTP transport via diffusion (extracellular to periplasm), encoded by phoE or ompF or ompN or ompC.
- L-Prolinylglycine [extracellular space] ⇌ L-Prolinylglycine [periplasm]. L-Prolinylglycine transport via diffusion (extracellular to periplasm), encoded by phoE or ompF or ompN or ompC.
- L-Proline [extracellular space] ⇌ L-Proline [periplasm]. L-proline transport via diffusion (extracellular to periplasm), encoded by ompN or ompC or phoE or ompF.
- (R)-Pantothenate [extracellular space] ⇌ (R)-Pantothenate [periplasm]. Pantothenate transport via diffusion (extracellular to periplasm), encoded by phoE or ompF or ompN or ompC.
- Psicoselysine [extracellular space] ⇌ Psicoselysine [periplasm]. Psicoselysine transporter via diffusion (extracellular), encoded by ompC or ompN or phoE or ompF.
- Propanal [extracellular space] ⇌ Propanal [periplasm]. Propanal transport via diffusion (extracellular to periplasm), encoded by phoE or ompF or ompN or ompC.
- Putrescine [extracellular space] ⇌ Putrescine [periplasm]. Putrescine transport via diffusion (extracellular to periplasm), encoded by phoE or ompF or ompN or ompC.
- O-Phospho-L-serine [extracellular space] ⇌ O-Phospho-L-serine [periplasm]. Phospho-L-serine transport via diffusion (extracellular to periplasm), encoded by phoE or ompF or ompN or ompC.
- Propionate (n-C3:0) [extracellular space] ⇌ Propionate (n-C3:0) [periplasm]. Propionate transport via diffusion, encoded by ompN or ompF or ompC or phoE.
- L-Serine [extracellular space] ⇌ L-Serine [periplasm]. L-serine transport via diffusion (extracellular to periplasm), encoded by phoE or ompF or ompN or ompC.
- D-Sorbitol [extracellular space] ⇌ D-Sorbitol [periplasm]. D-sorbitol transport via diffusion (extracellular to periplasm), encoded by phoE or ompF or ompN or ompC.
- Shikimate [extracellular space] ⇌ Shikimate [periplasm]. Shikimate transport via diffusion (extracellular to periplasm), encoded by phoE or ompF or ompN or ompC.
- Selenite [extracellular space] ⇌ Selenite [periplasm]. Selenite transport via diffusion (extracellular to periplasm), encoded by ompN or ompF or ompC or phoE.
- Sulfur dioxide [extracellular space] ⇌ Sulfur dioxide [periplasm]. SO2 transport via diffusion (extracellular to periplasm), encoded by phoE or ompF or ompN or ompC.
- Sulfite [extracellular space] ⇌ Sulfite [periplasm]. Sulfite transport via diffusion (extracellular to periplasm), encoded by phoE or ompF or ompN or ompC.
- Sulfate [extracellular space] ⇌ Sulfate [periplasm]. Sulfate transport via diffusion (extracellular to periplasm), encoded by phoE or ompF or ompN or ompC.
- Selenate [extracellular space] ⇌ Selenate [periplasm]. Selenate transport via diffusion (extracellular to periplasm), encoded by ompN or ompF or ompC or phoE.
- Spermidine [extracellular space] ⇌ Spermidine [periplasm]. Spermidine transport via diffusion (extracellular to periplasm), encoded by phoE or ompF or ompN or ompC.
- Pyridoxamine [extracellular space] ⇌ Pyridoxamine [periplasm]. Pyridoxamine transport via diffusion (extracellular), encoded by ompC or ompF or ompN or phoE.
- D-tartrate [extracellular space] ⇌ D-tartrate [periplasm]. D-tartrate transport via diffusion (extracellular to periplasm), encoded by ompN or ompC or phoE or ompF.
- L-tartrate [extracellular space] ⇌ L-tartrate [periplasm]. Tartrate transport via diffusion (extracellular to periplasm), encoded by phoE or ompF or ompN or ompC.
- Taurine [extracellular space] ⇌ Taurine [periplasm]. Taurine transport via diffusion (extracellular to periplasm), encoded by phoE or ompF or ompN or ompC.
- Thiocyanate [extracellular space] ⇌ Thiocyanate [periplasm]. Thiocyanate transport via diffusion (extracellular to periplasm), encoded by phoE or ompF or ompN or ompC.
- Succinate [extracellular space] ⇌ Succinate [periplasm]. Succinate transport via diffusion (extracellular to periplasm), encoded by phoE or ompF or ompN or ompC.
- Sucrose [extracellular space] ⇌ Sucrose [periplasm]. Sucrose transport transport via diffusion (extracellular to periplasm), encoded by phoE or ompF or ompN or ompC.
- Sulfoacetate [extracellular space] ⇌ Sulfoacetate [periplasm]. Sulfoaceate transport via diffusion (extracellular to periplasm), encoded by ompN or ompC or phoE or ompF.
- Pyridoxine [extracellular space] ⇌ Pyridoxine [periplasm]. Pyridoxine transport via diffusion (extracellular), encoded by ompC or ompF or ompN or phoE.
- Trimethylamine [extracellular space] ⇌ Trimethylamine [periplasm]. Trimethylamine transport via diffusion (extracellular to periplasm), encoded by phoE or ompF or ompN or ompC.
- Thymidine [extracellular space] ⇌ Thymidine [periplasm]. Thymidine transport via diffusion (extracellular to periplasm), encoded by phoE or ompF or ompN or ompC.
- Thiamin [extracellular space] ⇌ Thiamin [periplasm]. Thiamine transport via diffusion (extracellular to periplasm), encoded by phoE or ompF or ompN or ompC.
- L-Threonine O-3-phosphate [extracellular space] ⇌ L-Threonine O-3-phosphate [periplasm]. Phospho-L-threonine transport via diffusion (extracellular to periplasm), encoded by phoE or ompF or ompN or ompC.
- Trehalose [extracellular space] ⇌ Trehalose [periplasm]. Trehalose transport via diffusion (extracellular to periplasm), encoded by phoE or ompF or ompN or ompC.
- L-Threonine [extracellular space] ⇌ L-Threonine [periplasm]. L-threonine transport via diffusion (extracellular to periplasm), encoded by phoE or ompF or ompN or ompC.
- Thymine [extracellular space] ⇌ Thymine [periplasm]. Thymine transport via diffusion (extracellular to periplasm), encoded by ompF or ompN or ompC or phoE.
- Pyridoxal [extracellular space] ⇌ Pyridoxal [periplasm]. Pyridoxal transport via diffusion (extracellular), encoded by ompC or ompF or ompN or phoE.
- L-Tryptophan [extracellular space] ⇌ L-Tryptophan [periplasm]. L-tryptophan transport via diffusion (extracellular to periplasm), encoded by phoE or ompF or ompN or ompC.
- Trimethylamine N-oxide [extracellular space] ⇌ Trimethylamine N-oxide [periplasm]. Trimethylamine N-oxide transport via diffusion (extracellular to periplasm), encoded by phoE or ompF or ompN or ompC.
- Thiosulfate [extracellular space] ⇌ Thiosulfate [periplasm]. Thiosulfate transport via diffusion (extracellular to periplasm), encoded by phoE or ompF or ompN or ompC.
- Tetracycline [extracellular space] ⇌ Tetracycline [periplasm]. Tetracycline transport via diffusion (extracellular to periplasm), encoded by ompN or ompC or ompF or phoE.
- Tungstate [extracellular space] ⇌ Tungstate [periplasm]. Tungstate transport via diffusion (extracellular to periplasm), encoded by ompC or ompN or phoE or ompF.
- Tyramine [extracellular space] ⇌ Tyramine [periplasm]. Tyramine transport via diffusion (extracellular to periplasm), encoded by phoE or ompF or ompN or ompC.
- UDP-N-acetyl-D-galactosamine [extracellular space] ⇌ UDP-N-acetyl-D-galactosamine [periplasm]. UDP-N-acetyl-D-galactosamine transport via diffusion (extracellular to periplasm), encoded by phoE or ompF or ompN or ompC.
- UDPgalactose [extracellular space] ⇌ UDPgalactose [periplasm]. UDPgalactose transport via diffusion (extracellular to periplasm), encoded by phoE or ompF or ompN or ompC.
- Phosphotyrosine [extracellular space] ⇌ Phosphotyrosine [periplasm]. Phopho-L-tyrosine transport via diffusion (extracellular to periplasm), encoded by ompC or phoE or ompF or ompN.
- UDP-D-glucuronate [extracellular space] ⇌ UDP-D-glucuronate [periplasm]. UDP-D-glucuronate transport via diffusion (extracellular to periplasm), encoded by phoE or ompF or ompN or ompC.
- L-Tyrosine [extracellular space] ⇌ L-Tyrosine [periplasm]. L-tyrosine transport via diffusion (extracellular to periplasm), encoded by phoE or ompF or ompN or ompC.
- UDPglucose [extracellular space] ⇌ UDPglucose [periplasm]. UDPglucose transport via diffusion (extracellular to periplasm), encoded by phoE or ompF or ompN or ompC.
- UDP-N-acetyl-D-glucosamine [extracellular space] ⇌ UDP-N-acetyl-D-glucosamine [periplasm]. UDP-N-acetyl-D-glucosamine transport via diffusion (extracellular to periplasm), encoded by phoE or ompF or ompN or ompC.
- UMP [extracellular space] ⇌ UMP [periplasm]. UMP transport via diffusion (extracellular to periplasm), encoded by ompF or ompN or ompC or phoE.
- Xanthosine [extracellular space] ⇌ Xanthosine [periplasm]. Xanthosine transport via diffusion (extracellular to periplasm), encoded by phoE or ompF or ompN or ompC.
- Pyruvate [extracellular space] ⇌ Pyruvate [periplasm]. Pyruvate transport via diffusion (extracellular to periplasm), encoded by phoE or ompF or ompN or ompC.
- L-Xylulose [extracellular space] ⇌ L-Xylulose [periplasm]. L-xylulose transport via diffusion (extracellular to periplasm), encoded by phoE or ompF or ompN or ompC.
- D-Xylose [extracellular space] ⇌ D-Xylose [periplasm]. D-xylose transport via diffusion (extracellular to periplasm), encoded by phoE or ompF or ompN or ompC.
- Uracil [extracellular space] ⇌ Uracil [periplasm]. Uracil transport via diffusion (extracellular to periplasm), encoded by phoE or ompF or ompN or ompC.
- Urea [extracellular space] ⇌ Urea [periplasm]. Urea transport via diffusion (extracellular to periplasm), encoded by phoE or ompF or ompN or ompC.
- Zinc [extracellular space] ⇌ Zinc [periplasm]. Zinc (Zn+2) transport via diffusion (extracellular to periplasm), encoded by phoE or ompF or ompN or ompC.
- Quinate [extracellular space] ⇌ Quinate [periplasm]. Quinate transport via diffusion (extracellular to periplasm), encoded by ompC or ompN or phoE or ompF.
- L-Valine [extracellular space] ⇌ L-Valine [periplasm]. L-valine transport via diffusion (extracellular to periplasm), encoded by phoE or ompF or ompN or ompC.
- Xanthine [extracellular space] ⇌ Xanthine [periplasm]. Xanthine transport via diffusion (extracellular to periplasm), encoded by phoE or ompF or ompN or ompC.
- Xanthosine 5'-phosphate [extracellular space] ⇌ Xanthosine 5'-phosphate [periplasm]. XMP transport via diffusion (extracellular to periplasm), encoded by phoE or ompF or ompN or ompC.
- Alpha-D-Ribose 5-phosphate [extracellular space] ⇌ Alpha-D-Ribose 5-phosphate [periplasm]. Ribose 5-phosphate transport via diffusion (extracellular to periplasm), encoded by phoE or ompF or ompN or ompC.
- D-Ribose [extracellular space] ⇌ D-Ribose [periplasm]. Ribose transport via diffusion (extracellular to periplasm), encoded by phoE or ompF or ompN or ompC.
- L-Rhamnose [extracellular space] ⇌ L-Rhamnose [periplasm]. L-rhamnose transport via diffusion (extracellular to periplasm), encoded by ompC or phoE or ompF or ompN.
- D Arabinose [extracellular space] ⇌ D Arabinose [periplasm]. D-arabinose transport via diffusion (extracellular to periplasm), encoded by phoE or ompF or ompN or ompC.